Organism: Salmonella paratyphi A (strain ATCC 9150 / SARB42)

Sub-pathway: heme O from protoheme
Step 1 of 1: Protoheme IX farnesyltransferase, gene cyoE (SPA2283), UniProt Q5PFP5, EC 2.5.1.141
  heme b + (2E,6E)-farnesyl diphosphate + H2O = Fe(II)-heme o + diphosphate [RHEA:28070]
  Location: Cell inner membrane; Multi-pass membrane protein
  Evidence for the pathway: by sequence model

Pathway: heme O biosynthesis (porphyrin-containing compound metabolism) in Salmonella paratyphi A (strain ATCC 9150 / SARB42).
